a trans-delta2-cis,cis-delta11,29-C48:3-[acp] (cpd28618) in ModelSEED biochemistry

formula C62H114N3O9PR2S, charge 0; SMILES *[NH2+][C@@H](COP(=O)([O-])OCC(C)(C)[C@@H](O)C(=O)NCCC(=O)NCCSC(=O)/C=C/CCCCCCC/C=C\CCCCCCCCCCCCCCCC/C=C\CCCCCCCCCCCCCCCCCC)C(*)=O

Synonyms: trans-D2-cis-cis-D11-29-C48-3-ACPs

MetaCyc trans-D2-cis-cis-D11-29-C48-3-ACPs

Formed in:
- a cis,cis-delta11,29-3-hydroxyC48:2-[acp] <=> H2O + a trans-delta2-cis,cis-delta11,29-C48:3-[acp] (rxn26713)
Consumed in:
- NADH + H+ + a trans-delta2-cis,cis-delta11,29-C48:3-[acp] <=> NAD + a cis,cis-delta11,29-C48:2-[acp] (rxn26721, EC 1.3.1.10)